Stomatal development and genetic expression in Arabidopsis thaliana L.
Stomatal development and genetic expression in Arabidopsis thaliana L. Md. Rayhan Chowdhury, et al. Heliyon. 2021 Aug;7(8):e07889. PMC8408637, F2

Signaling pathway of receptor-ligand interactions integrate intrinsic and environmental signals governing SPCH and stomatal development. The MAPKKK YDA, MKK4/5, MKK7/9, and MPK3/6 signaling cascade is employed to repress stomatal production. TMM is associated with the ER family receptor kinases at the cytoplasm. Stomata cell divisions are regulated upstream by EPF1/2 processed by SDD1. The binding of EPF1/2 ligand by the ERf/TMM/SERK receptor complex and activation (including the antagonistic STOMAGEN that competes with EPF for the binding sites of the ERf/TMM/SERK complex) stimulates upstream of MAPK signaling cascade YDA and thereby activates MKK4/5 and MKK7/9, and then MPK3/6. This MAPK cascade interacts with SPCH, MUTE and FAMA. In the brassinosteroids (BR) signaling pathway, an intermediate signaling receptor GSK3-like kinase, BIN2, is activated by the BRI1-BAK1 complex, which negatively regulates YDA and SPCH. BIN2 suppresses SPCH by directly phosphorylating or indirectly through YDA or MKK4/5. The influence of light is observed to regulate the stomatal quantity through the ubiquitin E3 ligase COP1. Solid lines indicate established biochemical interactions and dashed lines reveal indirect interactions. BAK1, BRI1ASSOCIATED RECEPTOR KINASE 1; BRI1, BR INSENSITIVE 1; BSU1f, family of BRI1-SUPPRESSOR 1. Blocked lines indicate negative control, and arrows are positive regulation (modified from ; ).

Text mining of the figure suggests these Homo sapiens genes: BAK1, BIN2, COP1
